Organism: Phenylobacterium zucineum (strain HLK1)

Member: Phosphatidylglycerol--prolipoprotein diacylglyceryl transferase, gene lgt (PHZ_c2858), UniProt B4R8Q2, EC 2.5.1.145
  L-cysteinyl-[prolipoprotein] + a 1,2-diacyl-sn-glycero-3-phospho-(1'-sn-glycerol) = an S-1,2-diacyl-sn-glyceryl-L-cysteinyl-[prolipoprotein] + sn-glycerol 1-phosphate + H(+) [RHEA:56712]
  Location: Cell inner membrane; Multi-pass membrane protein
  Function: Catalyzes the transfer of the diacylglyceryl group from phosphatidylglycerol to the sulfhydryl group of the N-terminal cysteine of a prolipoprotein, the first step in the formation of mature lipoproteins.
  Evidence for the pathway: by sequence model

Pathway: lipoprotein biosynthesis (diacylglyceryl transfer) (protein modification) in Phenylobacterium zucineum (strain HLK1).
